Reaction: 2 D-alanine (MNXM1105731) + ATP (MNXM3) = D-alanyl-D-alanine (MNXM1364010) + H(+) (MNXM1) + ADP (MNXM40333) + phosphate (MNXM9)
Mass and charge balanced.
Compounds:
- D-alanine (MNXM1105731; chebi:57416), C3H7NO2, charge 0, SMILES C[C@@H]([NH3+])C(=O)[O-]
- ATP (MNXM3; chebi:30616), C10H12N5O13P3, charge -4, SMILES NC1=NC=NC2=C1N=CN2[C@@H]1O[C@H](COP(=O)([O-])OP(=O)([O-])OP(=O)([O-])[O-])[C@@H](O)[C@H]1O
- D-alanyl-D-alanine (MNXM1364010; chebi:57822), C6H12N2O3, charge 0, SMILES C[C@@H]([NH3+])C(=O)N[C@H](C)C(=O)[O-]
- H(+) (MNXM1; mnx:PROTON), H, charge 1, SMILES [H+]
- ADP (MNXM40333; chebi:456216), C10H12N5O10P2, charge -3, SMILES NC1=NC=NC2=C1N=CN2[C@@H]1O[C@H](COP(=O)([O-])OP(=O)([O-])[O-])[C@@H](O)[C@H]1O
- phosphate (MNXM9; chebi:43474), HO4P, charge -2, SMILES [H]OP(=O)([O-])[O-]

The same reaction in each source database:
- BiGG: ADP C10H12N5O10P2 + D-Alanyl-D-alanine + H+ + Phosphate = 2 D-Alanine + ATP C10H12N5O13P3
- KEGG: ATP + 2 D-Alanine <=> ADP + Orthophosphate + D-Alanyl-D-alanine
- MetaCyc: 2 D-alanine + ATP => H+ + D-alanyl-D-alanine + phosphate + ADP
- Rhea: 2 D-alanine + ATP = D-alanyl-D-alanine + ADP + phosphate + H(+)
- SABIO-RK: ATP + 2 D-Alanine = ADP + Phosphate + D-Alanyl-D-alanine
- ModelSEED: ATP + 2 D-Alanine = ADP + Phosphate + H+ + Ala-Ala
- VMH: ATP + 2 D-alanine => h + ADP + hydrogenphosphate + D-Alanyl-D-alanine
- VMH: ATP + 2 D-alanine => h + ADP + hydrogenphosphate + D-Alanyl-D-Alanine

Names: D-alanine-D-alanine ligase (reversible); D-alanine:D-alanine ligase (ADP-forming); D-AlanineD-Alanine ligase (ADP-forming); D-alanine--D-alanine ligase; D-alanine-D-alanine ligase; D-alanine-D-alanineligase-reversible; MurE synthetase [ambiguous]; R01150; alanine:alanine ligase (ADP-forming); alanylalanine synthetase; d-alanine--d-alanine ligase; ALAALA; rxn240_p; DALADALALIG-RXN.w
EC numbers: 6.3.2.4 (D-alanine--D-alanine ligase)
Source identifiers: BiGG ALAALAr, KEGG R01150, MetaCyc DALADALALIG-RXN, Rhea 11224, SABIO-RK 1391, ModelSEED rxn00851, ModelSEED rxn13802, ModelSEED rxn31784, ModelSEED rxn38070, VMH ALAALA, VMH HMR_9798
MetaNetX MNXR190644
